Alternate Carbon Metabolism in Escherichia coli SE11 (part 1 of 2)
Subsystem of iECSE_1348, a genome-scale metabolic model of Escherichia coli SE11. It holds 199 reactions and 178 genes.

- D-Ribulose 5-phosphate ⇌ D-Arabinose 5-phosphate in the cytosol. Arabinose-5-phosphate isomerase (EC 5.3.1.13), encoded by ECSE_3481 or ECSE_2956. Rhea 23105, 23107; KEGG R01530; MetaNetX MNXR95132.
- 3-hydroxycinnamic acid + H+ + Nicotinamide adenine dinucleotide - reduced + O2 → 2,3-dihydroxicinnamic acid + H2O + Nicotinamide adenine dinucleotide in the cytosol. 3-hydroxycinnamate hydroxylase (EC 1.14.13.127), encoded by ECSE_0372. Rhea 27849, 27847; KEGG R06787; MetaNetX MNXR94893.
- 2,3-dihydroxicinnamic acid + O2 → H+ + 2-hydroxy-6-ketononatrienedioate in the cytosol. 2,3-dihydroxycinnamate 1,2-dioxygenase (EC 1.13.11.16), encoded by ECSE_0373. KEGG R06788; MetaNetX MNXR97379.
- H2O + 2-hydroxy-6-ketononatrienedioate → Fumarate + H+ + 2-Oxopent-4-enoate in the cytosol. 2-hydroxy-6-ketononotrienedioate hydrolase (EC 3.7.1.14), encoded by ECSE_0374. MetaNetX MNXR138519.
- H2O + 2-Oxopent-4-enoate → 4-Hydroxy-2-oxopentanoate in the cytosol. 2-oxopent-4-enoate hydratase (EC 4.2.1.80), encoded by ECSE_0375. Rhea 22582, 22581; MetaNetX MNXR126136.
- 4-Hydroxy-2-oxopentanoate → Acetaldehyde + Pyruvate in the cytosol. 4-hydroxy-2-oxopentanoate aldolase (EC 4.1.3.39, 4.1.2.n4), encoded by ECSE_0377. KEGG R00750; MetaNetX MNXR100679.
- Acetaldehyde + H2O + Nicotinamide adenine dinucleotide → Acetate + 2 H+ + Nicotinamide adenine dinucleotide - reduced in the cytosol. Aldehyde dehydrogenase (acetaldehyde, NAD) (EC 1.2.1.3, 1.2.1.5), encoded by ECSE_1352. Rhea 25294, 25297; KEGG R00710; MetaNetX MNXR95749.
- Acetaldehyde + H2O + Nicotinamide adenine dinucleotide phosphate → Acetate + 2 H+ + Nicotinamide adenine dinucleotide phosphate - reduced in the cytosol. Aldehyde dehydrogenase (acetaldehyde, NADP) (EC 1.2.1.4, 1.2.1.-, 1.2.1.5), encoded by ECSE_3865. Rhea 25298, 25300; KEGG R00711; MetaNetX MNXR95750.
- 2-Dehydro-3-deoxy-D-galactonate 6-phosphate ⇌ Glyceraldehyde 3-phosphate + Pyruvate in the cytosol. 2-dehydro-3-deoxy-6-phosphogalactonate aldolase (EC 4.1.2.21, 4.1.2.55), encoded by ECSE_3979. Rhea 24464, 24466; KEGG R01064; MetaNetX MNXR97220.
- D-Tagatose 1,6-biphosphate ⇌ Dihydroxyacetone phosphate + Glyceraldehyde 3-phosphate in the cytosol. Tagatose-bisphosphate aldolase (EC 4.1.2.40), encoded by (ECSE_3416 and ECSE_3423) or (ECSE_2364 and ECSE_2365). Rhea 22949, 22950; KEGG R01069; MetaNetX MNXR104798.
- L-Fuculose 1-phosphate ⇌ Dihydroxyacetone phosphate + L-Lactaldehyde in the cytosol. L-fuculose 1-phosphate aldolase (EC 4.1.2.17), encoded by ECSE_2986 or ECSE_3060. Rhea 12934, 12936; KEGG R02262; MetaNetX MNXR99470.
- Glycerol 3-phosphate + Nicotinamide adenine dinucleotide phosphate ⇌ Dihydroxyacetone phosphate + H+ + Nicotinamide adenine dinucleotide phosphate - reduced in the cytosol. Glycerol-3-phosphate dehydrogenase (NADP) (EC 1.1.1.94), encoded by ECSE_3890. Rhea 11096, 11099; KEGG R00844; MetaNetX MNXR99877.
- L-Rhamnulose 1-phosphate ⇌ Dihydroxyacetone phosphate + L-Lactaldehyde in the cytosol. Rhamnulose-1-phosphate aldolase (EC 4.1.2.19), encoded by ECSE_4190. Rhea 19689, 19691; KEGG R02263; MetaNetX MNXR104043.
- H2O + L-Lactaldehyde + Nicotinamide adenine dinucleotide → 2 H+ + L-Lactate + Nicotinamide adenine dinucleotide - reduced in the cytosol. Lactaldehyde dehydrogenase (EC 1.2.1.22), encoded by ECSE_1498. Rhea 14279, 14277; KEGG R01446; MetaNetX MNXR101018.
- H+ + L-Lactaldehyde + Nicotinamide adenine dinucleotide - reduced ⇌ (S)-Propane-1,2-diol + Nicotinamide adenine dinucleotide in the cytosol. Lacaldehyde reductase (S-propane-1,2-diol forming) (EC 1.1.1.77), encoded by ECSE_3059. Rhea 15936, 15935; KEGG R02258; MetaNetX MNXR95714.
- Methylisocitrate ⇌ Pyruvate + Succinate in the cytosol. Methylisocitrate lyase (EC 4.1.3.30), encoded by ECSE_0356. Rhea 16812, 16811; KEGG R00409; MetaNetX MNXR101415.
- Propanoyl-CoA + Succinate → Propionate (n-C3:0) + Succinyl-CoA in the cytosol. Propanoyl-CoA: succinate CoA-transferase (EC 2.8.3.1), encoded by ECSE_3182. MetaNetX MNXR103103.
- ATP + Coenzyme A + Propionate (n-C3:0) → ADP + Phosphate + Propanoyl-CoA in the cytosol. Acetate-CoA ligase (ADP-forming) (EC 6.2.1.13), encoded by ECSE_4364. MetaNetX MNXR95221.
- H2O + Oxaloacetate + Propanoyl-CoA → 2-Methylcitrate + Coenzyme A + H+ in the cytosol. 2-methylcitrate synthase (EC 2.3.3.5), encoded by ECSE_0357. Rhea 23781, 23780; KEGG R00931; MetaNetX MNXR101417.
- 2-Methylcitrate → Cis-2-Methylaconitate + H2O in the cytosol. 2-methylcitrate dehydratase (EC 4.2.1.79), encoded by ECSE_0358. Rhea 17725, 17728; KEGG R04424; MetaNetX MNXR101413.
- Cis-2-Methylaconitate + H2O ⇌ Methylisocitrate in the cytosol. 2-methylisocitrate dehydratase (EC 4.2.1.99), encoded by ECSE_0118. Rhea 17943, 17944; KEGG R04425; MetaNetX MNXR101580.
- Phosphate + Propanoyl-CoA → Coenzyme A + Propanoyl phosphate in the cytosol. Phosphate acetyltransferase (EC 2.3.1.8, 2.3.1.222), encoded by ECSE_2555. Rhea 28046, 28049; KEGG R00921; MetaNetX MNXR102416.
- ADP + Propanoyl phosphate ⇌ ATP + Propionate (n-C3:0) in the cytosol. Propionate kinase (EC 2.7.2.15), encoded by ECSE_3399. MetaNetX MNXR95897.
- Succinyl-CoA → (S)-Methylmalonyl-CoA in the cytosol. Methylmalonyl-CoA mutase, encoded by ECSE_3179. MetaNetX MNXR101660.
- H+ + (S)-Methylmalonyl-CoA → CO2 + Propanoyl-CoA in the cytosol. Methylmalonyl-CoA decarboxylase (EC 4.1.1.9, 4.1.1.41), encoded by ECSE_3181. Rhea 21398, 21397; KEGG R00923; MetaNetX MNXR101656.
- Succinyl-CoA → (R)-Methylmalonyl-CoA in the cytosol. Methylmalonyl-CoA mutase (EC 5.4.99.2), encoded by ECSE_3179. Rhea 22891, 22888; KEGG R00833; MetaNetX MNXR101661.
- 3-(3-hydroxy-phenyl)propionate + H+ + Nicotinamide adenine dinucleotide - reduced + O2 → 3-(2,3-Dihydroxyphenyl)propanoate + H2O + Nicotinamide adenine dinucleotide in the cytosol. 3-(3-hydroxy-phenyl)propionate hydroxylase (EC 1.14.13.127), encoded by ECSE_0372. Rhea 24786, 24787; KEGG R06786; MetaNetX MNXR94903.
- 3-(2,3-Dihydroxyphenyl)propanoate + O2 → H+ + 2-Hydroxy-6-oxonona-2,4-diene-1,9-dioate in the cytosol. 2,3-dihydroxypheylpropionate 1,2-dioxygenase (EC 1.13.11.16), encoded by ECSE_0373. Rhea 23840, 23843; KEGG R04376; MetaNetX MNXR100695.
- H2O + 2-Hydroxy-6-oxonona-2,4-diene-1,9-dioate → H+ + 2-Oxopent-4-enoate + Succinate in the cytosol. 2-hydroxy-6-ketonona-2,4-dienedioic acid hydrolase (EC 3.7.1.14), encoded by ECSE_0374. MetaNetX MNXR138518.
- 1,4-alpha-D-glucan → Maltohexaose in the cytosol. Alpha-amylase, encoded by ECSE_2158. MetaNetX MNXR95153.
- Maltose + Maltohexaose → D-Glucose + Maltoheptaose in the cytosol. Amylomaltase (maltohexaose) (EC 2.4.1.25), encoded by ECSE_3683. MetaNetX MNXR95803.
- Acetyl-CoA + D-Glucose ⇌ 6-Acetyl-D-glucose + Coenzyme A in the cytosol. D-glucose O-acetyltransferase (EC 2.3.1.79), encoded by ECSE_0484. MetaNetX MNXR143129.
- D-Glucose ⇌ D-Fructose in the cytosol. Xylose isomerase (EC 5.3.1.5), encoded by ECSE_3839. Rhea 28546, 28547; KEGG R00307; MetaNetX MNXR105254.
- ATP + D-Fructose → ADP + D-Fructose 6-phosphate + H+ in the cytosol. Hexokinase (D-fructose:ATP) (EC 2.7.1.1, 2.7.1.4), encoded by ECSE_0415. KEGG R00867; MetaNetX MNXR100614.
- Allulose 6-phosphate ⇌ D-Fructose 6-phosphate in the cytosol. Allulose 6-phosphate epimerase (EC 5.1.3.-), encoded by ECSE_4383. KEGG R09031; MetaNetX MNXR95774.
- D-Fructose 6-phosphate + H2O → D-Fructose + Phosphate in the cytosol. D-fructose 6-phosphate phosphatase, encoded by ECSE_0880. MetaNetX MNXR99077.
- D-Mannitol 1-phosphate + Nicotinamide adenine dinucleotide ⇌ D-Fructose 6-phosphate + H+ + Nicotinamide adenine dinucleotide - reduced in the cytosol. Mannitol-1-phosphate 5-dehydrogenase (EC 1.1.1.17), encoded by ECSE_3879. Rhea 19664, 19663; KEGG R02703; MetaNetX MNXR101311.
- D-Mannose 6-phosphate ⇌ D-Fructose 6-phosphate in the cytosol. Mannose-6-phosphate isomerase (EC 5.3.1.8), encoded by ECSE_1734. KEGG R01819; MetaNetX MNXR101382.
- Nicotinamide adenine dinucleotide + D-Sorbitol 6-phosphate ⇌ D-Fructose 6-phosphate + H+ + Nicotinamide adenine dinucleotide - reduced in the cytosol. Sorbitol-6-phosphate dehydrogenase (EC 1.1.1.140), encoded by ECSE_2953. Rhea 19840, 19839; KEGG R05607; MetaNetX MNXR104285.
- H2O + Maltoheptaose → D-Glucose + Maltohexaose in the cytosol. Maltodextrin glucosidase (maltoheptaose) (EC 3.2.1.20), encoded by ECSE_0424. MetaNetX MNXR101623.
- H2O + Maltohexaose → D-Glucose + Maltopentaose in the cytosol. Maltodextrin glucosidase (maltohexaose) (EC 3.2.1.20), encoded by ECSE_0424. MetaNetX MNXR101622.
- Maltose + Maltopentaose → D-Glucose + Maltohexaose in the cytosol. Amylomaltase (maltopentaose) (EC 2.4.1.25), encoded by ECSE_3683. MetaNetX MNXR95802.
- Maltohexaose + Phosphate ⇌ D-Glucose 1-phosphate + Maltopentaose in the cytosol. Maltodextrin phosphorylase (maltohexaose) (EC 2.4.1.1), encoded by ECSE_3684. Rhea 29683, 29684; MetaNetX MNXR101633.
- Maltopentaose + Phosphate ⇌ D-Glucose 1-phosphate + Maltotetraose in the cytosol. Maltodextrin phosphorylase (maltopentaose) (EC 2.4.1.1), encoded by ECSE_3684. Rhea 29650, 29647; MetaNetX MNXR101632.
- Maltoheptaose + Phosphate ⇌ D-Glucose 1-phosphate + Maltohexaose in the cytosol. Maltodextrin phosphorylase (maltoheptaose) (EC 2.4.1.1), encoded by ECSE_3684. MetaNetX MNXR101634.
- D-Glucose 1-phosphate ⇌ D-Glucose 6-phosphate in the cytosol. Phosphoglucomutase (EC 5.4.2.2, 5.4.2.8, 5.4.2.5), encoded by ECSE_2943 or ECSE_0750. KEGG R08639; MetaNetX MNXR102548.
- Fructoselysine Phosphate + H2O ⇌ D-Glucose 6-phosphate + L-Lysine in the cytosol. Fructoselysine phosphate deglycase, encoded by ECSE_3633. MetaNetX MNXR99653.
- D-Glucose 6-phosphate + UDPglucose → H+ + Alpha,alpha'-Trehalose 6-phosphate + UDP in the cytosol. Alpha,alpha-trehalose-phosphate synthase (UDP-forming) (EC 2.4.1.15), encoded by ECSE_2129. Rhea 18890, 18891; KEGG R00836, R06043; MetaNetX MNXR143415.
- H2O + Alpha,alpha'-Trehalose 6-phosphate → D-Glucose 6-phosphate + D-Glucose in the cytosol. Trehalose-6-phosphate hydrolase (EC 3.2.1.93, 3.2.1.122), encoded by ECSE_4544. Rhea 23009, 23010; KEGG R06113, R00837; MetaNetX MNXR104925.
- H2O + Alpha,alpha'-Trehalose 6-phosphate → Phosphate + Trehalose in the cytosol. Trehalose-phosphatase (EC 3.1.3.12), encoded by ECSE_2130. Rhea 23420, 23423; KEGG R02778, R06228; MetaNetX MNXR104926.
- H2O + Trehalose → 2 D-Glucose in the cytosol. Alpha,alpha-trehalase (EC 3.2.1.28), encoded by ECSE_3788. Rhea 20868, 20869; KEGG R00010, R06103; MetaNetX MNXR95163.
- Alpha-D-Galactose 1-phosphate + UDPglucose ⇌ D-Glucose 1-phosphate + UDPgalactose in the cytosol. UDPglucose--hexose-1-phosphate uridylyltransferase (EC 2.7.7.12), encoded by ECSE_0811. Rhea 13989, 13991; KEGG R00955; MetaNetX MNXR143436.
- UDPglucose ⇌ UDPgalactose in the cytosol. UDPglucose 4-epimerase (EC 5.1.3.2), encoded by ECSE_0812. Rhea 22170, 22168; KEGG R00291; MetaNetX MNXR143428.
- Maltose + Maltotetraose → D-Glucose + Maltopentaose in the cytosol. Amylomaltase (maltotetraose) (EC 2.4.1.25), encoded by ECSE_3683. MetaNetX MNXR95801.
- H2O + Maltopentaose → D-Glucose + Maltotetraose in the cytosol. Maltodextrin glucosidase (maltopentaose) (EC 3.2.1.20, 3.2.1.74), encoded by ECSE_0424. MetaNetX MNXR101621.
- H2O + Maltotetraose → D-Glucose + Maltotriose in the cytosol. Maltodextrin glucosidase (maltotetraose), encoded by ECSE_0424. MetaNetX MNXR101620.
- Maltose + Maltotriose → D-Glucose + Maltotetraose in the cytosol. Amylomaltase (maltotriose) (EC 2.4.1.25), encoded by ECSE_3683. MetaNetX MNXR95800.
- H2O + Maltotriose → D-Glucose + Maltose in the cytosol. Maltodextrin glucosidase (maltotriose) (EC 3.2.1.20), encoded by ECSE_0424. MetaNetX MNXR101619.
- Acetyl-CoA + Maltose ⇌ Acetyl-maltose + Coenzyme A in the cytosol. Maltose O-acetyltransferase (EC 2.3.1.79), encoded by ECSE_0484. KEGG R01556, R06251; MetaNetX MNXR101351.
- 1,4-alpha-D-glucan → Maltohexaose in the periplasm. Alpha-amylase (periplasm), encoded by ECSE_3847. MetaNetX MNXR95153.
- Arbutin 6-phosphate + H2O → D-Glucose 6-phosphate + Hydroquinone in the cytosol. Arbutin 6-phosphate glucohydrolase (EC 3.2.1.86), encoded by ECSE_3164. MetaNetX MNXR95165.
- N-acetylmuramate 6-phosphate + H2O → N-Acetyl-D-glucosamine 6-phosphate + D-Lactate in the cytosol. N-acetylmuramate 6-phosphate hydrolase (EC 4.2.1.126), encoded by ECSE_2718. Rhea 26411, 26410; KEGG R08555; MetaNetX MNXR95273.
- N-Acetyl-D-glucosamine 6-phosphate + H2O → Acetate + D-Glucosamine 6-phosphate in the cytosol. N-acetylglucosamine-6-phosphate deacetylase (EC 3.5.1.25), encoded by ECSE_0737. Rhea 22936, 22938; KEGG R02059; MetaNetX MNXR95528.
- D-Glucosamine 6-phosphate + H2O → D-Fructose 6-phosphate + Ammonium in the cytosol. Glucosamine-6-phosphate deaminase (EC 3.5.99.6), encoded by ECSE_0738. KEGG R00765; MetaNetX MNXR99905.
- N-Acetyl-D-mannosamine 6-phosphate ⇌ N-Acetyl-D-glucosamine 6-phosphate in the cytosol. N-acetylmannosamine 6-phosphate epimerase (EC 5.1.3.9), encoded by ECSE_3502. Rhea 25259, 25257; KEGG R02087; MetaNetX MNXR95804.
- N-Acetylneuraminate → N-Acetyl-D-mannosamine + Pyruvate in the cytosol. N-Acetylneuraminate lyase (EC 4.1.3.3), encoded by ECSE_3504. Rhea 23297, 23298; KEGG R01811; MetaNetX MNXR95296.
- N-Acetyl-D-mannosamine + ATP → N-Acetyl-D-mannosamine 6-phosphate + ADP + H+ in the cytosol. N-acetyl-D-mannosamine kinase (EC 2.7.1.60), encoded by ECSE_3501. Rhea 25253, 25256; KEGG R02705; MetaNetX MNXR95805.
- Adenosine + H2O → Adenine + D-Ribose in the cytosol. Adenosine hydrolase (EC 3.2.2.8, 3.2.2.7, 3.2.2.1), encoded by ECSE_0028. Rhea 18672, 18671; KEGG R01245; MetaNetX MNXR95459.
- ATP + D-Ribose → ADP + H+ + Alpha-D-Ribose 5-phosphate in the cytosol. Ribokinase (EC 2.7.1.15), encoded by ECSE_4042. MetaNetX MNXR103431.
- Alpha-D-Ribose 1-phosphate ⇌ Alpha-D-Ribose 5-phosphate in the cytosol. Phosphopentomutase (EC 5.4.2.7, 5.4.2.2), encoded by ECSE_3641 or ECSE_4658. MetaNetX MNXR103115.
- H2O + Alpha-D-Ribose 5-phosphate → Phosphate + D-Ribose in the cytosol. Ribose 5-phosphate phosphatase, encoded by ECSE_0880. MetaNetX MNXR103410.
- Butanal + H2O + Nicotinamide adenine dinucleotide → Butyrate (n-C4:0) + 2 H+ + Nicotinamide adenine dinucleotide - reduced in the cytosol. Aldehyde dehydrogenase (butanal, NAD), no gene assigned. MetaNetX MNXR95755.
- D-Allose + ATP → ADP + D-Allose 6-phosphate + H+ in the cytosol. Allose kinase (EC 2.7.1.55), encoded by ECSE_4382. KEGG R03576; MetaNetX MNXR95765.
- D-Allose 6-phosphate ⇌ Allulose 6-phosphate in the cytosol. Allose 6-phosphate isomerase (EC 5.3.1.6), encoded by ECSE_4388. Rhea 28430, 28433; KEGG R09030; MetaNetX MNXR95766.
- Allantoate + 2 H2O + 2 H+ → CO2 + 2 Ammonium + (-)-Ureidoglycolate in the cytosol. Allantoate amidohydrolase (EC 3.5.3.9), encoded by ECSE_0541. Rhea 32279, 32281; MetaNetX MNXR95768.
- Nicotinamide adenine dinucleotide + (-)-Ureidoglycolate → H+ + Nicotinamide adenine dinucleotide - reduced + Oxalureate in the cytosol. Ureidoglycolate dehydrogenase (EC 1.1.1.154, 1.1.1.350), encoded by ECSE_0542. Rhea 15330, 15331; KEGG R02935; MetaNetX MNXR105152.
- D-Glyceraldehyde + H+ + Nicotinamide adenine dinucleotide - reduced ⇌ Glycerol + Nicotinamide adenine dinucleotide in the cytosol. Alcohol dehydrogenase (glycerol) (EC 1.1.1.72, 1.1.1.21), encoded by ECSE_0381. Rhea 30029, 30027; KEGG R01036; MetaNetX MNXR95709.
- Glycerol + Nicotinamide adenine dinucleotide → Dihydroxyacetone + H+ + Nicotinamide adenine dinucleotide - reduced in the cytosol. Glycerol dehydrogenase (EC 1.1.1.6), encoded by ECSE_4239. Rhea 13770, 13772; KEGG R01034; MetaNetX MNXR100326.
- Dihydroxyacetone + Phosphoenolpyruvate → Dihydroxyacetone phosphate + Pyruvate in the cytosol. Dihydroxyacetone phosphotransferase (EC 2.7.1.121), encoded by ECSE_1249 and ECSE_1248 and ECSE_1247 and ECSE_2706 and ECSE_2707. Rhea 18383, 18382; KEGG R01012; MetaNetX MNXR97364.
- ATP + Glycerol → ADP + Glycerol 3-phosphate + H+ in the cytosol. Glycerol kinase (EC 2.7.1.30), encoded by ECSE_4215. Rhea 21644, 21645; KEGG R00847; MetaNetX MNXR100348.
- Glycerol 3-phosphate + H2O → Glycerol + Phosphate in the cytosol. Glycerol-3-phosphatase (EC 3.1.3.2, 3.1.3.21), encoded by ECSE_0880. KEGG R00841; MetaNetX MNXR99894.
- H2O + Nicotinamide adenine dinucleotide + Phenylacetaldehyde ⇌ 2 H+ + Nicotinamide adenine dinucleotide - reduced + Phenylacetic acid in the cytosol. Aldehyde dehydrogenase (phenylacetaldehyde, NAD) (EC 1.2.1.5, 1.2.1.39), encoded by ECSE_1470. Rhea 21392, 21395; KEGG R02536; MetaNetX MNXR95743.
- ATP + Coenzyme A + Phenylacetic acid → AMP + Phenylacetyl-CoA + Diphosphate in the cytosol. Phenylacetate-CoA ligase (EC 6.2.1.30), encoded by ECSE_1483. Rhea 20959, 20958; KEGG R02539; MetaNetX MNXR102315.
- H+ + Nicotinamide adenine dinucleotide phosphate - reduced + O2 + Phenylacetyl-CoA → H2O + Nicotinamide adenine dinucleotide phosphate + Ring 1,2-epoxyphenylacetyl-CoA in the cytosol. Ring 1,2-phenylacetyl-CoA epoxidase (NADPH), encoded by ECSE_1473 and ECSE_1474 and ECSE_1475 and ECSE_1476 and ECSE_1477. MetaNetX MNXR102314.
- Ring 1,2-epoxyphenylacetyl-CoA ⇌ 2-oxepin-2(3H)-ylideneacetyl-CoA in the cytosol. Ring 1,2-epoxyphenylacetyl-CoA isomerase (oxepin-CoA forming), encoded by ECSE_1479. MetaNetX MNXR103993.
- 2-oxepin-2(3H)-ylideneacetyl-CoA + 2 H2O + Nicotinamide adenine dinucleotide phosphate → 3-oxo-5,6-dehydrosuberyl-CoA + 2 H+ + Nicotinamide adenine dinucleotide phosphate - reduced in the cytosol. Oxepin-CoA hydrolase/ 3-oxo-5,6-dehydrosuberyl-CoA semialdehyde dehydrogenase (NADP+), encoded by ECSE_1472. Rhea 34875, 34876; MetaNetX MNXR102240.
- 3-oxo-5,6-dehydrosuberyl-CoA + Coenzyme A → 2,3-dehydroadipyl-CoA + Acetyl-CoA in the cytosol. 3-oxo-5,6-dehydrosuberyl-CoA thiolase (EC 2.3.1.223), encoded by ECSE_1479 and ECSE_1482. Rhea 34441, 34440; MetaNetX MNXR102241.
- 2,3-dehydroadipyl-CoA + H2O ⇌ (3S)-3-Hydroxyadipyl-CoA in the cytosol. 2,3-dehydroadipyl-CoA hydratase (EC 4.2.1.17), encoded by ECSE_1478. Rhea 34864, 34866; MetaNetX MNXR97357.
- (3S)-3-Hydroxyadipyl-CoA + Nicotinamide adenine dinucleotide ⇌ H+ + Nicotinamide adenine dinucleotide - reduced + 3-Oxoadipyl-CoA in the cytosol. 3-hydroxyadipyl-CoA dehydrogenase (NAD+) (EC 1.1.1.35, 1.1.1.157), encoded by ECSE_1480. Rhea 34851, 34852; KEGG R06941; MetaNetX MNXR100555.
- Coenzyme A + 3-Oxoadipyl-CoA → Acetyl-CoA + Succinyl-CoA in the cytosol. 3-oxoadipyl-CoA thiolase (EC 2.3.1.16, 2.3.1.174), encoded by ECSE_1482. Rhea 19482, 19483; KEGG R00829; MetaNetX MNXR94967.
- H2O + Nicotinamide adenine dinucleotide phosphate + Propanal → 2 H+ + Nicotinamide adenine dinucleotide phosphate - reduced + Propionate (n-C3:0) in the cytosol. Aldehyde dehydrogenase (propanal, NADP), encoded by ECSE_3865. MetaNetX MNXR95754.
- D-Altronate → 2-Dehydro-3-deoxy-D-gluconate + H2O in the cytosol. Altronate hydrolase (EC 4.2.1.7), encoded by ECSE_3372. Rhea 15959, 15960; KEGG R01540; MetaNetX MNXR138045.
- 2-Dehydro-3-deoxy-D-gluconate + ATP → 2-Dehydro-3-deoxy-D-gluconate 6-phosphate + ADP + H+ in the cytosol. 2-dehydro-3-deoxygluconokinase (EC 2.7.1.45, 2.7.1.178), encoded by ECSE_3795. Rhea 14799, 14797; KEGG R01541; MetaNetX MNXR138209.
- L-ascorbate-6-phosphate + H2O → 3-keto-L-gulonate-6-phosphate + H+ in the cytosol. L-ascorbate 6-phosphate lactonase (EC 3.1.1.-), encoded by ECSE_4490. Rhea 28803, 28804; KEGG R07677; MetaNetX MNXR138067.
- 3-keto-L-gulonate-6-phosphate + H+ → CO2 + L-Xylulose 5-phosphate in the cytosol. 3-keto-L-gulonate 6-phosphate decarboxylase (EC 4.1.1.85), encoded by ECSE_4494 or ECSE_3857. Rhea 14353, 14356; KEGG R07125; MetaNetX MNXR100935.
- L-Xylulose 5-phosphate → L-Ribulose 5-phosphate in the cytosol. L-xylulose 5-phosphate 3-epimerase (EC 5.-.-.-, 5.1.3.22), encoded by ECSE_4495. Rhea 18498, 18500; KEGG R03244; MetaNetX MNXR105224.
- L-Ribulose 5-phosphate ⇌ D-Xylulose 5-phosphate in the cytosol. L-ribulose-phosphate 4-epimerase (EC 5.1.3.4), encoded by ECSE_4496 or ECSE_3859 or ECSE_0061. Rhea 22370, 22371; KEGG R05850; MetaNetX MNXR103434.
- L-Arabinose ⇌ L-Ribulose in the cytosol. L-arabinose isomerase (EC 5.3.1.4, 5.3.1.5), encoded by ECSE_0062. MetaNetX MNXR95922.
- ATP + L-Ribulose → ADP + H+ + L-Ribulose 5-phosphate in the cytosol. L-ribulokinase (L-ribulose) (EC 2.7.1.16), encoded by ECSE_0063. Rhea 22075, 22072; KEGG R02439; MetaNetX MNXR103433.
- Trans-Cinnamate + H+ + Nicotinamide adenine dinucleotide - reduced + O2 → Cis-3-(3-carboxyethenyl)-3,5-cyclohexadiene-1,2-diol + Nicotinamide adenine dinucleotide in the cytosol. Cinnamate dioxygenase (EC 1.14.12.19), encoded by ECSE_2825 and ECSE_2826 and ECSE_2827 and ECSE_2829. Rhea 25060, 25058; KEGG R06783; MetaNetX MNXR96722.